Reaction: D-galactose + O2 = Galacto-hexodialdose + H2O2
Mass and charge balanced.
Compounds:
- D-galactose (MNXM1108176; chebi:4139), C6H12O6, charge 0, SMILES OC[C@H]1OC(O)[C@H](O)[C@@H](O)[C@H]1O
- O2 (MNXM735438; chebi:15379), O2, charge 0, SMILES O=O
- Galacto-hexodialdose (MNXM1371756; chebi:166508), C6H10O6, charge 0, SMILES O=C[C@H]1OC(O)[C@H](O)[C@@H](O)[C@H]1O
- H2O2 (MNXM732620; chebi:16240), H2O2, charge 0, SMILES [H]OO[H]

The same reaction in each source database:
- KEGG: D-Galactose + Oxygen <=> D-galacto-Hexodialdose + Hydrogen peroxide

Names: D-galactose:oxygen 6-oxidoreductase; galactose oxidase
EC numbers: 1.1.3.9 (galactose oxidase)
Source identifiers: KEGG R01099
MetaNetX MNXR197817
